SEED subsystem: 271-Bsub (part 1 of 2)

Functional roles, each with the reactions it catalyses.

Manganese-dependent inorganic pyrophosphatase (EC 3.6.1.1)
  rxn00001: H2O + PPi => 2 Phosphate + H+
Pyruvate dehydrogenase E1 component alpha subunit (EC 1.2.4.1)
  rxn00011: CO2 + 2-Hydroxyethyl-ThPP <=> Pyruvate + TPP + H+
  rxn02342: Lipoamide + 2-Hydroxyethyl-ThPP <=> TPP + S-Acetyldihydrolipoamide
Dihydrodipicolinate synthase (EC 4.2.1.52)
  rxn01644: Pyruvate + L-Aspartate4-semialdehyde => 2 H2O + H+ + Dihydrodipicolinate
Dihydrodipicolinate reductase (EC 1.3.1.26)
  rxn02928: NAD + tetrahydrodipicolinate <=> NADH + H+ + Dihydrodipicolinate
  rxn02929: NADP + tetrahydrodipicolinate <=> NADPH + H+ + Dihydrodipicolinate
NAD kinase (EC 2.7.1.23)
  rxn00077: ATP + NAD <=> NADP + ADP + H+
  rxn10060: NAD + TTP <=> NADP + H+ + dTDP
Adenylate kinase (EC 2.7.4.3)
  rxn00097: ATP + AMP <=> 2 ADP
  rxn01127: ATP + dAMP <=> ADP + dADP
  rxn10052: AMP + Triphosphate <=> ADP + PPi
Dephospho-CoA kinase (EC 2.7.1.24)
  rxn00100: ATP + Dephospho-CoA <=> ADP + CoA + H+
Guanylate kinase (EC 2.7.4.8)
  rxn00239: ATP + GMP <=> ADP + GDP
  rxn01509: ATP + dGMP <=> ADP + dGDP
  rxn09562: dATP + GMP <=> GDP + dADP
UDP-N-acetylglucosamine 2-epimerase (EC 5.1.3.14)
  rxn00292: H2O + UDP-N-acetylglucosamine => UDP + H+ + N-Acetyl-D-mannosamine
  rxn00297: UDP-N-acetylglucosamine <=> UDP-N-acetyl-D-mannosamine
N-acetylmannosaminyltransferase (EC 2.4.1.187)
  rxn03852: UDP-N-acetyl-D-mannosamine + Undecaprenyl diphospho N-acetyl-glucosamine <=> UDP + H+ + N-Acetyl-beta-D-mannosaminyl-1,4-N-acetyl-D- glucosaminyldiphosphoundecaprenol
CDP-glycerol:poly(glycerophosphate) glycerophosphotransferase (EC 2.7.8.12)
  rxn10192: 45 CDPglycerol + N-Acetyl-beta-D-mannosaminyl-1,4-N-acetyl-D- glucosaminyldiphosphoundecaprenol <=> 45 CMP + 45 H+ + Prenol-45n teichoic acid
  rxn10289: 24 CDPglycerol + Diglucosyl-1,2 dipalmitoylglycerol <=> 24 CMP + 24 H+ + Palmitoyllipoteichoic acid (n=24), linked, unsubstituted
  rxn10290: 24 CDPglycerol + Diglucosyl-1,2 dimyristoylglycerol <=> 24 CMP + 24 H+ + Myristoyllipoteichoic acid (n=24), linked, unsubstituted
  rxn10291: 24 CDPglycerol + Diglucosyl-1,2 distearoylglycerol <=> 24 CMP + 24 H+ + Stearoyllipoteichoic acid (n=24), linked, unsubstituted
  rxn10292: 24 CDPglycerol + Diglucosyl-1,2 diisoheptadecanoylglycerol <=> 24 CMP + 24 H+ + Isoheptadecanoyllipoteichoic acid (n=24), linked, unsubstituted
  rxn10293: 24 CDPglycerol + Diglucosyl-1,2 dianteisoheptadecanoylglycerol <=> 24 CMP + 24 H+ + Anteisoheptadecanoyllipoteichoic acid (n=24), linked, unsubstituted
  rxn10294: 24 CDPglycerol + Diglucosyl-1,2 diisotetradecanoylglycerol <=> 24 CMP + 24 H+ + Isotetradecanoyllipoteichoic acid (n=24), linked, unsubstituted
  rxn10295: 24 CDPglycerol + Diglucosyl-1,2 diisopentadecanoylglycerol <=> 24 CMP + 24 H+ + Isopentadecanoyllipoteichoic acid (n=24), linked, unsubstituted
  rxn10296: 24 CDPglycerol + Diglucosyl-1,2 dianteisopentadecanoylglycerol <=> 24 CMP + 24 H+ + Anteisopentadecanoyllipoteichoic acid (n=24), linked, unsubstituted
  rxn10297: 24 CDPglycerol + Diglucosyl-1,2 diisohexadecanoylglycerol <=> 24 CMP + 24 H+ + Isohexadecanoyllipoteichoic acid (n=24), linked, unsubstituted
Teichoic acid export ATP-binding protein TagH (EC 3.6.3.40)
  rxn10194: Prenol-45n teichoic acid + Peptidoglycan polymer (n-1 subunits) <=> H+ + Undecaprenylphosphate + glycerol teichoic acid (n=45), linked, unsubstituted
  rxn10195: Prenol-45n teichoic acid-glucose substituted + Peptidoglycan polymer (n-1 subunits) <=> H+ + Undecaprenylphosphate + glycerol teichoic acid (n=45), linked, glucose substituted
  rxn10196: Prenol-45n teichoic acid-alanine substituted + Peptidoglycan polymer (n-1 subunits) <=> H+ + Undecaprenylphosphate + glycerol teichoic acid (n=45), linked, D-ala substituted
Teichoic acid translocation permease protein TagG
  rxn10194: Prenol-45n teichoic acid + Peptidoglycan polymer (n-1 subunits) <=> H+ + Undecaprenylphosphate + glycerol teichoic acid (n=45), linked, unsubstituted
  rxn10195: Prenol-45n teichoic acid-glucose substituted + Peptidoglycan polymer (n-1 subunits) <=> H+ + Undecaprenylphosphate + glycerol teichoic acid (n=45), linked, glucose substituted
  rxn10196: Prenol-45n teichoic acid-alanine substituted + Peptidoglycan polymer (n-1 subunits) <=> H+ + Undecaprenylphosphate + glycerol teichoic acid (n=45), linked, D-ala substituted
Phospho-N-acetylmuramoyl-pentapeptide-transferase (EC 2.7.8.13)
  rxn03903: Undecaprenylphosphate + UDPMurAc(oyl-L-Ala-D-gamma-Glu-L-Lys-D-Ala-D-Ala) <=> UMP + MurAc(oyl-L-Ala-D-gamma-Glu-L-Lys-D-Ala-D-Ala)-diphospho- undecaprenol
  rxn03904: Undecaprenylphosphate + UDP-N-acetylmuramoyl-L-alanyl-D-glutamyl-6-carboxy-L-lysyl-D-alanyl- D-alanine <=> UMP + Undecaprenyl-diphospho-N-acetylmuramoyl-L-alanyl-D-glutamyl-meso-2-6-diaminopimeloyl-D-alanyl-D-alanine
UDP-N-acetylglucosamine--N-acetylmuramyl-(pentapeptide) pyrophosphoryl-undecaprenol N-acetylglucosamine transferase (EC 2.4.1.227)
  rxn03408: UDP-N-acetylglucosamine + Undecaprenyl-diphospho-N-acetylmuramoyl-L-alanyl-D-glutamyl-meso-2-6-diaminopimeloyl-D-alanyl-D-alanine <=> UDP + H+ + Undecaprenyl-diphospho-N-acetylmuramoyl--N-acetylglucosamine-L-ala-D-glu-meso-2-6-diaminopimeloyl-D-ala-D-ala
  rxn03933: UDP-N-acetylglucosamine + MurAc(oyl-L-Ala-D-gamma-Glu-L-Lys-D-Ala-D-Ala)-diphospho- undecaprenol <=> UDP + H+ + Undecaprenyl-diphospho-N-acetylmuramoyl-(N-acetylglucosamine)-L-alanyl-gamma-D-glutamyl-L-lysyl-D-alanyl-D-alanine
Cytidylate kinase (EC 2.7.4.14)
  rxn00364: ATP + CMP <=> ADP + CDP
  rxn00707: ITP + Cytidine <=> CMP + H+ + IDP
  rxn01219: ATP + dCMP <=> ADP + dCDP
CTP synthase (EC 6.3.4.2)
  rxn00410: ATP + NH3 + UTP <=> ADP + Phosphate + CTP + 2 H+
  rxn00412: H2O + ATP + L-Glutamine + UTP <=> ADP + Phosphate + L-Glutamate + CTP + 2 H+
Glycerol-3-phosphate cytidylyltransferase (EC 2.7.7.39)
  rxn00621: CTP + H+ + Glycerol-3-phosphate <=> PPi + CDPglycerol
Undecaprenyl-phosphate N-acetylglucosaminyl 1-phosphate transferase (EC 2.7.8.-)
  rxn08040: UDP-N-acetylglucosamine + Undecaprenylphosphate <=> UMP + Undecaprenyl diphospho N-acetyl-glucosamine
  rxn10307: 24 UDP-N-acetylglucosamine + Palmitoyllipoteichoic acid (n=24), linked, unsubstituted <=> 24 UDP + 24 H+ + Palmitoyllipoteichoic acid (n=24), linked, N-acetyl-D-glucosamine
  rxn10308: 24 UDP-N-acetylglucosamine + Myristoyllipoteichoic acid (n=24), linked, unsubstituted <=> 24 UDP + 24 H+ + Myristoyllipoteichoic acid (n=24), linked, N-acetyl-D-glucosamine
  rxn10309: 24 UDP-N-acetylglucosamine + Stearoyllipoteichoic acid (n=24), linked, unsubstituted <=> 24 UDP + 24 H+ + Stearoyllipoteichoic acid (n=24), linked, N-acetyl-D-glucosamine
  rxn10310: 24 UDP-N-acetylglucosamine + Isoheptadecanoyllipoteichoic acid (n=24), linked, unsubstituted <=> 24 UDP + 24 H+ + Isoheptadecanoyllipoteichoic acid (n=24), linked, N-acetyl-D-glucosamine
  rxn10311: 24 UDP-N-acetylglucosamine + Anteisoheptadecanoyllipoteichoic acid (n=24), linked, unsubstituted <=> 24 UDP + 24 H+ + Anteisoheptadecanoyllipoteichoic acid (n=24), linked, N-acetyl-D-glucosamine
  rxn10312: 24 UDP-N-acetylglucosamine + Isotetradecanoyllipoteichoic acid (n=24), linked, unsubstituted <=> 24 UDP + 24 H+ + Isotetradecanoyllipoteichoic acid (n=24), linked, N-acetyl-D-glucosamine
  rxn10313: 24 UDP-N-acetylglucosamine + Isopentadecanoyllipoteichoic acid (n=24), linked, unsubstituted <=> 24 UDP + 24 H+ + Isopentadecanoyllipoteichoic acid (n=24), linked, N-acetyl-D-glucosamine
  rxn10314: 24 UDP-N-acetylglucosamine + Anteisopentadecanoyllipoteichoic acid (n=24), linked, unsubstituted <=> 24 UDP + 24 H+ + Anteisopentadecanoyllipoteichoic acid (n=24), linked, N-acetyl-D-glucosamine
  rxn10315: 24 UDP-N-acetylglucosamine + Isohexadecanoyllipoteichoic acid (n=24), linked, unsubstituted <=> 24 UDP + 24 H+ + Isohexadecanoyllipoteichoic acid (n=24), linked, N-acetyl-D-glucosamine
Enolase (EC 4.2.1.11)
  rxn00459: 2-Phospho-D-glycerate <=> H2O + Phosphoenolpyruvate
UDP-N-acetylglucosamine 1-carboxyvinyltransferase (EC 2.5.1.7)
  rxn00461: UDP-N-acetylglucosamine + Phosphoenolpyruvate <=> Phosphate + UDP-N-acetylglucosamine enolpyruvate
UDP-N-acetylenolpyruvoylglucosamine reductase (EC 1.1.1.158)
  rxn02285: NADPH + H+ + UDP-N-acetylglucosamine enolpyruvate => NADP + UDP-MurNAc
UDP-N-acetylmuramate--alanine ligase (EC 6.3.2.8)
  rxn02286: ATP + L-Alanine + UDP-MurNAc <=> ADP + Phosphate + H+ + UDP-N-acetylmuramoyl-L-alanine
UDP-N-acetylmuramoylalanine--D-glutamate ligase (EC 6.3.2.9)
  rxn02008: ATP + D-Glutamate + UDP-N-acetylmuramoyl-L-alanine <=> ADP + Phosphate + H+ + UDP-N-acetylmuramoyl-L-alanyl-D-glutamate
UDP-N-acetylmuramoylalanyl-D-glutamate--2,6-diaminopimelate ligase (EC 6.3.2.13)
  rxn02011: ATP + meso-2,6-Diaminopimelate + UDP-N-acetylmuramoyl-L-alanyl-D-glutamate <=> ADP + Phosphate + H+ + UDP-N-acetylmuramoyl-L-alanyl-D-gamma-glutamyl-meso-2-6-diaminopimelate
6-phosphofructokinase (EC 2.7.1.11)
  rxn00545: ATP + D-fructose-6-phosphate <=> ADP + H+ + D-fructose-1,6-bisphosphate
  rxn01343: ATP + Sedoheptulose7-phosphate <=> ADP + H+ + Sedoheptulose 1,7-bisphosphate
  rxn02314: ATP + D-Tagatose 6-phosphate <=> ADP + H+ + D-Tagatose 1,6-biphosphate
Fructose-bisphosphate aldolase class II (EC 4.1.2.13)
  rxn00786: D-fructose-1,6-bisphosphate <=> Glycerone-phosphate + Glyceraldehyde3-phosphate
  rxn01334: Sedoheptulose 1,7-bisphosphate <=> Glycerone-phosphate + D-Erythrose4-phosphate
  rxn01870: D-fructose-1-phosphate <=> Glycerone-phosphate + D-Glyceraldehyde
Triosephosphate isomerase (EC 5.3.1.1)
  rxn00747: Glyceraldehyde3-phosphate <=> Glycerone-phosphate
Glycerol-3-phosphate dehydrogenase [NAD(P)+] (EC 1.1.1.94)
  rxn00611: NAD + Glycerol-3-phosphate <=> NADH + H+ + Glycerone-phosphate
  rxn00612: NADP + Glycerol-3-phosphate <=> NADPH + H+ + Glycerone-phosphate
Transketolase (EC 2.2.1.1)
  rxn00785: D-fructose-6-phosphate + Glyceraldehyde3-phosphate <=> D-Xylulose5-phosphate + D-Erythrose4-phosphate
  rxn01200: Glyceraldehyde3-phosphate + Sedoheptulose7-phosphate <=> ribose-5-phosphate + D-Xylulose5-phosphate
Ribose-phosphate pyrophosphokinase (EC 2.7.6.1)
  rxn00770: ATP + ribose-5-phosphate <=> AMP + H+ + PRPP
Hypoxanthine-guanine phosphoribosyltransferase (EC 2.4.2.8)
  rxn00836: PPi + IMP <=> PRPP + HYXN
  rxn00915: PPi + GMP <=> PRPP + Guanine
  rxn01544: PPi + XMP <=> PRPP + XAN
Nicotinate phosphoribosyltransferase (EC 2.4.2.11)
  rxn01265: PPi + Nicotinate ribonucleotide <=> H+ + PRPP + Niacin
Methionine aminopeptidase (EC 3.4.11.18)
  rxn00650: H2O + Cys-Gly <=> Glycine + L-Cysteine
  rxn12633: H2O + ala-L-asp-L <=> L-Alanine + L-Aspartate
  rxn12634: H2O + gly-glu-L <=> L-Glutamate + Glycine
  rxn12635: H2O + Gly-Met <=> Glycine + L-Methionine
  rxn12636: H2O + H+ + met-L-ala-L <=> L-Alanine + L-Methionine
  rxn12637: H2O + gly-asp-L <=> Glycine + L-Aspartate
  rxn12638: H2O + gly-pro-L <=> Glycine + L-Proline
  rxn12639: H2O + Ala-Gln <=> L-Alanine + L-Glutamine
  rxn12640: H2O + ala-L-glu-L <=> L-Glutamate + L-Alanine
  rxn12641: H2O + L-alanylglycine <=> Glycine + L-Alanine
  rxn12642: H2O + Ala-His <=> L-Alanine + H+ + L-Histidine
  rxn12643: H2O + Ala-Leu <=> L-Alanine + L-Leucine
  rxn12644: H2O + ala-L-Thr-L <=> L-Alanine + L-Threonine
  rxn12645: H2O + gly-asn-L <=> Glycine + L-Asparagine
  rxn12646: H2O + Gly-Gln <=> Glycine + L-Glutamine
  rxn12844: H2O + Gly-Cys <=> Glycine + L-Cysteine
  rxn12845: H2O + Gly-Leu <=> Glycine + L-Leucine
  rxn12846: H2O + Gly-Phe <=> Glycine + L-Phenylalanine
  rxn12847: H2O + Gly-Tyr <=> Glycine + L-Tyrosine
Cysteine desulfurase (EC 2.8.1.7)
  rxn09310: ATP + L-Tyrosine + L-Cysteine + 1-deoxy-D-xylulose5-phosphate => H2O + CO2 + PPi + AMP + L-Alanine + H+ + 4-Methyl-5--2-phosphoethyl-thiazole + 4-Hydroxy-benzylalcohol
Alanine racemase (EC 5.1.1.1)
  rxn00283: L-Alanine <=> D-Alanine
Serine hydroxymethyltransferase (EC 2.1.2.1)
  rxn00692: H2O + Glycine + 5-10-Methylenetetrahydrofolate <=> L-Serine + Tetrahydrofolate
Dihydrofolate reductase (EC 1.5.1.3)
  rxn00686: NADP + Tetrahydrofolate <=> NADPH + H+ + Dihydrofolate
  rxn01602: NADP + Dihydrofolate <=> NADPH + H+ + Folate
Inosine-5'-monophosphate dehydrogenase (EC 1.1.1.205)
  rxn00834: H2O + NAD + IMP <=> NADH + H+ + XMP
2,3-bisphosphoglycerate-independent phosphoglycerate mutase (EC 5.4.2.1)
  rxn01106: 2-Phospho-D-glycerate <=> 3-Phosphoglycerate
Phosphoglycerate kinase (EC 2.7.2.3)
  rxn01100: ATP + 3-Phosphoglycerate <=> ADP + 1,3-Bisphospho-D-glycerate
Ribonucleotide reductase of class Ib (aerobic), alpha subunit (EC 1.17.4.1)
  rxn05231: ADP + trdrd <=> H2O + dADP + trdox
  rxn05233: GDP + trdrd <=> H2O + dGDP + trdox
  rxn06075: H2O + dUDP + trdox <=> UDP + trdrd
  rxn06076: H2O + dCDP + trdox <=> CDP + trdrd
Ribonucleotide reductase of class Ib (aerobic), beta subunit (EC 1.17.4.1)
  rxn05231: ADP + trdrd <=> H2O + dADP + trdox
  rxn05233: GDP + trdrd <=> H2O + dGDP + trdox
  rxn06075: H2O + dUDP + trdox <=> UDP + trdrd
  rxn06076: H2O + dCDP + trdox <=> CDP + trdrd
Ribonucleotide reduction protein NrdI
  rxn05231: ADP + trdrd <=> H2O + dADP + trdox
  rxn05233: GDP + trdrd <=> H2O + dGDP + trdox
  rxn06075: H2O + dUDP + trdox <=> UDP + trdrd
  rxn06076: H2O + dCDP + trdox <=> CDP + trdrd
Thioredoxin reductase (EC 1.8.1.9)
  rxn05289: NADPH + H+ + trdox <=> NADP + trdrd
Thioredoxin
  rxn09296: H2O2 + trdrd <=> 2 H2O + trdox
Phosphoglucosamine mutase (EC 5.4.2.10)
  rxn01485: D-Glucosamine1-phosphate <=> D-Glucosamine phosphate
Glucosamine--fructose-6-phosphate aminotransferase [isomerizing] (EC 2.6.1.16)
  rxn00555: L-Glutamine + D-fructose-6-phosphate <=> L-Glutamate + D-Glucosamine phosphate
Glutamate racemase (EC 5.1.1.3)
  rxn00193: L-Glutamate <=> D-Glutamate
Thymidylate kinase (EC 2.7.4.9)
  rxn01513: ATP + dTMP <=> ADP + dTDP
Aspartate-semialdehyde dehydrogenase (EC 1.2.1.11)
  rxn01643: NADP + Phosphate + L-Aspartate4-semialdehyde <=> NADPH + H+ + 4-Phospho-L-aspartate
N-acetyl-L,L-diaminopimelate deacetylase (EC 3.5.1.47)
  rxn01972: H2O + N-acetyl-LL-2,6-diaminopimelate <=> Acetate + LL-2,6-Diaminopimelate
Diaminopimelate epimerase (EC 5.1.1.7)
  rxn01974: LL-2,6-Diaminopimelate <=> meso-2,6-Diaminopimelate
Nicotinate-nucleotide adenylyltransferase (EC 2.7.7.18)
  rxn02155: ATP + H+ + Nicotinate ribonucleotide <=> PPi + Deamido-NAD
NAD synthetase (EC 6.3.1.5)
  rxn00138: ATP + NH3 + Deamido-NAD <=> NAD + PPi + AMP + H+
O-succinylbenzoate synthase (EC 4.2.1.113)
  rxn02832: SHCHC => H2O + Succinylbenzoate
O-succinylbenzoic acid--CoA ligase (EC 6.2.1.26)
  rxn02831: ATP + CoA + Succinylbenzoate <=> PPi + AMP + Succinylbenzoyl-CoA
Naphthoate synthase (EC 4.1.3.36)
  rxn02898: Succinylbenzoyl-CoA => CoA + 1-4-Dihydroxy-2-naphthoate
  rxn05024: H+ + Succinylbenzoyl-CoA => H2O + 1,4-Dihydroxy-2-naphthoyl-CoA
1,4-dihydroxy-2-naphthoate octaprenyltransferase (EC 2.5.1.74)
  rxn04673: 1-4-Dihydroxy-2-naphthoate + Phytyl diphosphate => CO2 + PPi + H+ + Demethylphylloquinone
  rxn08333: H+ + 1-4-Dihydroxy-2-naphthoate + Farnesylfarnesylgeraniol => CO2 + PPi + 2-Demethylmenaquinol 8
2,3,4,5-tetrahydropyridine-2,6-dicarboxylate N-acetyltransferase (EC 2.3.1.89)
  rxn03030: H2O + Acetyl-CoA + tetrahydrodipicolinate <=> CoA + L-2-Acetamido-6-oxopimelate
2-C-methyl-D-erythritol 2,4-cyclodiphosphate synthase (EC 4.6.1.12)
  rxn03910: CMP + 2-C-methyl-D-erythritol2-4-cyclodiphosphate => 2-phospho-4--cytidine5-diphospho-2-C-methyl-D-erythritol
4-diphosphocytidyl-2-C-methyl-D-erythritol kinase (EC 2.7.1.148)
  rxn03908: ATP + 4--cytidine5-diphospho-2-C-methyl-D-erythritol <=> ADP + H+ + 2-phospho-4--cytidine5-diphospho-2-C-methyl-D-erythritol
1-deoxy-D-xylulose 5-phosphate reductoisomerase (EC 1.1.1.267)
  rxn03958: NADP + 2-C-methyl-D-erythritol4-phosphate <=> NADPH + H+ + 1-deoxy-D-xylulose5-phosphate
1-deoxy-D-xylulose 5-phosphate synthase (EC 2.2.1.7)
  rxn03909: Pyruvate + H+ + Glyceraldehyde3-phosphate <=> CO2 + 1-deoxy-D-xylulose5-phosphate
1-hydroxy-2-methyl-2-(E)-butenyl 4-diphosphate synthase (EC 1.17.7.1)
  rxn05293: NADH + 2-C-methyl-D-erythritol2-4-cyclodiphosphate => H2O + NAD + 1-Hydroxy-2-methyl-2-butenyl 4-diphosphate
4-hydroxy-3-methylbut-2-enyl diphosphate reductase (EC 1.17.1.2)
  rxn04113: NADPH + H+ + 1-Hydroxy-2-methyl-2-butenyl 4-diphosphate => H2O + NADP + Isopentenyldiphosphate
  rxn04996: NADPH + H+ + 1-Hydroxy-2-methyl-2-butenyl 4-diphosphate => H2O + NADP + DMAPP
  rxn08352: NADH + H+ + 1-Hydroxy-2-methyl-2-butenyl 4-diphosphate => H2O + NAD + DMAPP
  rxn08756: NADH + H+ + 1-Hydroxy-2-methyl-2-butenyl 4-diphosphate => H2O + NAD + Isopentenyldiphosphate
(2E,6E)-farnesyl diphosphate synthase (EC 2.5.1.10)
  rxn01213: Isopentenyldiphosphate + DMAPP => PPi + Geranyldiphosphate
  rxn01466: Isopentenyldiphosphate + Geranyldiphosphate => PPi + Farnesyldiphosphate
Heptaprenyl diphosphate synthase component I (EC 2.5.1.30)
  rxn01486: Isopentenyldiphosphate + Farnesyldiphosphate => PPi + Geranylgeranyl diphosphate
  rxn03891: Isopentenyldiphosphate + all-trans-Hexaprenyl diphosphate => PPi + all-trans-Heptaprenyl diphosphate
  rxn03892: Isopentenyldiphosphate + pendp => PPi + all-trans-Hexaprenyl diphosphate
  rxn05287: Isopentenyldiphosphate + Geranylgeranyl diphosphate => PPi + pendp
Heptaprenyl diphosphate synthase component II (EC 2.5.1.30)
  rxn01486: Isopentenyldiphosphate + Farnesyldiphosphate => PPi + Geranylgeranyl diphosphate
  rxn03891: Isopentenyldiphosphate + all-trans-Hexaprenyl diphosphate => PPi + all-trans-Heptaprenyl diphosphate
  rxn03892: Isopentenyldiphosphate + pendp => PPi + all-trans-Hexaprenyl diphosphate
  rxn05287: Isopentenyldiphosphate + Geranylgeranyl diphosphate => PPi + pendp
3-oxoacyl-[acyl-carrier protein] reductase (EC 1.1.1.100)
  rxn05336: NADP + 2 H+ + R-3-hydroxypalmitoyl-acyl-carrierprotein- <=> NADPH + 3-oxohexadecanoyl-acp
  rxn05337: NADP + D-3-Hydroxyhexanoyl-[acp] <=> NADPH + 3-Oxohexanoyl-[acp]
  rxn05338: NADP + (R)-3-Hydroxydecanoyl-[acyl-carrier protein] <=> NADPH + H+ + 3-oxodecanoyl-acp
  rxn05339: NADP + (R)-3-Hydroxybutanoyl-[acyl-carrier protein] <=> NADPH + Acetoacetyl-ACP
  rxn05340: NADP + D-3-Hydroxydodecanoyl-[acp] <=> NADPH + 3-oxododecanoyl-acp
  rxn05341: NADP + (R)-3-Hydroxyoctanoyl-[acyl-carrier protein] <=> NADPH + H+ + 3-oxooctanoyl-acp
  rxn05342: NADP + HMA <=> NADPH + 3-oxotetradecanoyl-acp
  rxn05360: NADPH + H+ + 4-methyl-3-oxo-hexanoyl-ACP <=> NADP + 4-methyl-3-hydroxy-hexanoyl-ACP
  rxn05364: NADPH + H+ + 6-methyl-3-oxo-octanoyl-ACP <=> NADP + 6-methyl-3-hydroxy-octanoyl-ACP
  rxn05368: NADPH + H+ + 8-methyl-3-oxo-decanoyl-ACP <=> NADP + 8-methyl-3-hydroxy-decanoyl-ACP
  rxn05372: NADPH + H+ + 10-methyl-3-oxo-dodecanoyl-ACP <=> NADP + 10-methyl-3-hydroxy-dodecanoyl-ACP
  rxn05376: NADPH + H+ + 12-methyl-3-oxo-tetra-decanoyl-ACP <=> NADP + 12-methyl-3-hydroxy-tetra-decanoyl-ACP
  rxn05380: NADPH + H+ + 14-methyl-3-oxo-hexa-decanoyl-ACP <=> NADP + 14-methyl-3-hydroxy-hexa-decanoyl-ACP
  rxn05385: NADPH + H+ + 5-methyl-3-oxo-hexanoyl-ACP <=> NADP + 5-methyl-3-hydroxy-hexanoyl-ACP
  rxn05389: NADPH + H+ + 7-methyl-3-oxo-octanoyl-ACP <=> NADP + 7-methyl-3-hydroxy-octanoyl-ACP
  rxn05393: NADPH + H+ + 9-methyl-3-oxo-decanoyl-ACP <=> NADP + 9-methyl-3-hydroxy-decanoyl-ACP
  rxn05397: NADPH + H+ + 11-methyl-3-oxo-dodecanoyl-ACP <=> NADP + 11-methyl-3-hydroxy-dodecanoyl-ACP
  rxn05401: NADPH + H+ + 13-methyl-3-oxo-tetra-decanoyl-ACP <=> NADP + 13-methyl-3-hydroxy-tetra-decanoyl-ACP
  rxn05405: NADPH + H+ + 15-methyl-3-oxo-hexa-decanoyl-ACP <=> NADP + 15-methyl-3-hydroxy-hexa-decanoyl-ACP
  rxn05410: NADPH + H+ + 4-methyl-3-oxo-pentanoyl-ACP <=> NADP + 4-methyl-3-hydroxy-pentanoyl-ACP
  rxn05414: NADPH + H+ + 6-methyl-3-oxo-heptanoyl-ACP <=> NADP + 6-methyl-3-hydroxy-heptanoyl-ACP
  rxn05418: NADPH + H+ + 8-methyl-3-oxo-nonanoyl-ACP <=> NADP + 8-methyl-3-hydroxy-nonanoyl-ACP
  rxn05422: NADPH + H+ + 10-methyl-3-oxo-undecanoyl-ACP <=> NADP + 10-methyl-3-hydroxy-undecanoyl-ACP
  rxn05426: NADPH + H+ + 12-methyl-3-oxo-tridecanoyl-ACP <=> NADP + 12-methyl-3-hydroxy-tridecanoyl-ACP
  rxn05430: NADPH + H+ + 14-methyl-3-oxo-pentadecanoyl-ACP <=> NADP + 14-methyl-3-hydroxy-pentadecanoyl-ACP
  rxn05461: NADPH + H+ + 3-Oxooctodecanoyl-ACP <=> NADP + 3-Hydroxyoctodecanoyl-ACP